RS-100329
Type: synthetic organic

Targets:
α1A-adrenoceptor [ADRA1A] (antagonist, selective; pKi 9.6; human; PMID 10369480, 32608144)
α1D-adrenoceptor [ADRA1D] (antagonist; pKi 7.6-7.9; human; PMID 10369480, 32608144)